Data on one enzyme class from the literature (BRENDA)
Reaction: prosolanapyrone III = (-)-solanapyrone A

Katayama, K.; Kobayashi, T.; Oikawa, H.; Honma, M.; Ichihara, A. Enzymatic activity and partial purification of solanapyrone synthase: First enzyme catalyzing Diels-Alder reaction (1998), Biochim. Biophys. Acta, 1384, 387-395.
Organisms: Alternaria solani
Natural substrates and products: prosolanapyrone III -> (-)-solanapyrone A (the enzyme is involved in solanapyrone biosynthesis)
Substrates and products: prosolanapyrone III -> (-)-solanapyrone A (the bifunctional enzyme catalyses the oxidation of prosolanapyrone II and the subsequent cycloaddition of the product prosolanapyrone III to (-)-solanapyrone A; product: in an enzyme-catalyzed DielsAlder reaction the product prosolanapyrone III is isomerized to solanapyrone A (exo Diels-Alder cyclization, [4+2] cycloaddition). Solanapyrone D (endo Diels-Alder cyclization) is formed by a nonenzymatic Diels-Alder cyclization of prosolanopyrone III in polar solvents. The enzyme coverts prosolanapyrone II into solanapyrone A, solanapyrone D and prosolanapyrone III in the ratio 7:1:1)
Source tissue: mycelium
Molecular weight: 46000-60000 Da (gel filtration)
pH optimum: 7
pH range: 5-9 (pH 5.0: about 55% of maximal activity, pH 9.0: about 55% of maximal activity)
Temperature optimum: 30 °C (assay at)
pI: 4.25 (isoelectric focusing)
pH stability: 3.7 (irreversible inactivation below)

Katayama, K.; Kobayashi, T.; Chijimatsu, M.; Ichihara, A.; Oikawa, H. Purification and N-terminal amino acid sequence of solanapyrone synthase, a natural Diels-Alderase from Alternaria solani (2008), Biosci. Biotechnol. Biochem., 72, 604-607.
Organisms: Alternaria solani
Natural substrates and products: prosolanapyrone III -> (-)-solanapyrone A (the enzyme is involved in solanapyrone biosynthesis)
Substrates and products: prosolanapyrone III -> (-)-solanapyrone A (the bifunctional enzyme catalyses the oxidation of prosolanapyrone II and the subsequent cycloaddition of the product prosolanapyrone III to (-)-solanapyrone A)
Specific activity: 1.69 µmol/min/mg (pH and temperature not specified in the publication)
Source tissue: mycelium
Molecular weight: 53000 Da (gel filtration)
Storage: -84°C, the enzyme retains 69% and 86% of its pre-storage activities for the Diels-Alder reaction and oxidation after 5 months

Kasahara, K.; Miyamoto, T.; Fujimoto, T.; Oguri, H.; Tokiwano, T.; Oikawa, H.; Ebizuka, Y.; Fujii, I. Solanapyrone synthase, a possible Diels-Alderase and iterative type I polyketide synthase encoded in a biosynthetic gene cluster from Alternaria solani (2010), ChemBioChem, 11, 1245-1252.
Organisms: Alternaria solani, Alternaria solani 548
Natural substrates and products: prosolanapyrone III -> (-)-solanapyrone A (the enzyme is involved in solanapyrone biosynthesis) [Alternaria solani, Alternaria solani 548]
Substrates and products: prosolanapyrone III -> (-)-solanapyrone A (the bifunctional enzyme catalyses the oxidation of prosolanapyrone II and the subsequent cycloaddition of the product prosolanapyrone III to (-)-solanapyrone A. Prosolanapyrone III is isomerized to solanapyrone A (exo Diels-Alder cyclization, [4+2] cycloaddition). Solanapyrone D (endo Diels-Alder cyclization) is formed by a nonenzymatic Diels-Alder cyclization of prosolanopyrone III in polar solvents. The enzyme coverts prosolanapyrone II into solanapyrone A, solanapyrone D and prosolanapyrone III in the ratio 7:1:1) [Alternaria solani, Alternaria solani 548]
Cofactors: flavin (flavin-dependent oxidase, the enzyme possesses a flavin-binding domain) [Alternaria solani]
pH optimum: 7 (assay at) [Alternaria solani]
Temperature optimum: 30 °C (assay at) [Alternaria solani]
Cloning: expression in Aspergillus oryzae under the starch inducible alpha-amylase promoter, expression in Pichia pastoris [Alternaria solani]

Fujii, I. Functional analysis of fungal polyketide biosynthesis genes (2010), J. Antibiot., 63, 207-218.
Organisms: Alternaria solani, Alternaria solani 548
Substrates and products: prosolanapyrone III -> (-)-solanapyrone A (the bifunctional enzyme catalyses the oxidation of prosolanapyrone II and the subsequent cycloaddition of the product prosolanapyrone III to (-)-solanapyrone A. Prosolanapyrone III is isomerized to solanapyrone A (exo Diels-Alder cyclization, [4+2] cycloaddition). Solanapyrone D (endo Diels-Alder cyclization) is formed by a nonenzymatic Diels-Alder cyclization of prosolanopyrone III in polar solvents. The enzyme coverts prosolanapyrone II into solanapyrone A, solanapyrone D and prosolanapyrone III in the ratio 7:1:1) [Alternaria solani, Alternaria solani 548]
Cofactors: flavin (flavin-dependent oxidase, the enzyme possesses a flavin-binding domain) [Alternaria solani]
pH optimum: 7 (assay at) [Alternaria solani]
Temperature optimum: 30 °C (assay at) [Alternaria solani]
Cloning: expression in Aspergillus oryzae under the starch inducible alpha-amylase promoter, expression in Pichia pastoris [Alternaria solani]

Kim, H.J.; Ruszczycky, M.W.; Choi, S.H.; Liu, Y.N.; Liu, H.W. Enzyme-catalysed [4+2] cycloaddition is a key step in the biosynthesis of spinosyn A (2011), Nature, 473, 109-112.
Organisms: Saccharopolyspora spinosa
Substrates and products: (3E,5E,7E,10R,12E,14E,17R,18S,22S)-22-ethyl-10,18-dihydroxy-17-methyloxacyclodocosa-3,5,7,12,14-pentaene-2,16-dione -> (2R,3aS,5aS,6E,10S,14S,15R,17E,18aS,18bR)-10-ethyl-2,14-dihydroxy-15-methyl-2,3,3a,5a,10,11,12,13,14,15,18a,18b-dodecahydro-1H-indeno[5,4-e]oxacyclopentadecine-8,16-dione (via intermediate 6, the SpnF-catalysed endomode syn-addition of an alkenyl to a dienyl functionality seems consistent with a Diels-Alder reaction, but a stepwise [4+2] cycloaddition mechanism, for example, one involving a dipolar intermediate such as 7, cannot be ruled out); mode of formation of the complex perhydro-as-indacene moiety in spinosyn A, overview. No activity with keto-intermediate 3
KM: SpnF specifically accelerates the ring formation reaction with an estimated 500fold rate enhancement. The cyclization event is modelled as the sum of a first order and a Michaelis-Menten process and fits
kcat: 0.23 s-1 for (3E,5E,7E,10R,12E,14E,17R,18S,22S)-22-ethyl-10,18-dihydroxy-17-methyloxacyclodocosa-3,5,7,12,14-pentaene-2,16-dione (pH and temperature not specified in the publication)
Function: metabolism (the Diels-Alder reaction is the key transformation in the biosynthesis of many cyclohexene-containing secondary metabolites. Cyclase SpnF catalyses a transannular [4+2] cycloaddition to form the cyclohexene ring in spinosyn A, it catalyzes the cyclization step of macrolactone); physiological function (the enzyme is involved in biosynthesis of spinosyn A, a tetracyclic polyketide-derived insecticide from Saccharopolyspora spinosa)
Cloning: gene spnF, overexpression of N-terminally His6-tagged enzyme in Escherichia coli strain BL21(DE3)
Purification: recombinant N-terminally His6-tagged enzyme from Escherichia coli strain BL21(DE3)

Enzyme: EC 5.5.1.20: prosolanapyrone-III cycloisomerase.
Class: Isomerases > Intramolecular lyases > Intramolecular lyases (only sub-subclass identified to date)
Synonyms: PKS10-2, Sol5, solanapyrone polyketide synthase, solanapyrone synthase, SpnF, SPS
Katayama 1998, Protein: sol5 (D7UQ40)
Katayama 2008, Protein: sol5 (D7UQ40)
Kasahara 2010, Protein: sol5 (D7UQ40) [Alternaria solani, Alternaria solani 548]
Kasahara 2010, Names used: Sol5 [Alternaria solani]; solanapyrone synthase (bifunctional enzyme: prosolanapyrone II oxidase/prosolanapyrone III cycloisomerase) [Alternaria solani]; SPS [Alternaria solani]
Fujii 2010, Protein: sol5 (D7UQ40) [Alternaria solani, Alternaria solani 548]
Fujii 2010, Names used: Sol5 [Alternaria solani]; solanapyrone synthase (bifunctional enzyme: prosolanapyrone II oxidase/prosolanapyrone III cycloisomerase) [Alternaria solani]; SPS [Alternaria solani]
Kim 2011, Protein: gene spnF
Kim 2011, Names used: solanapyrone synthase; SpnF